(5R)-5-hydroxycyclohexa-1,3-diene-1-carbonyl-CoA (cpd45919) in ModelSEED biochemistry

formula C28H38N7O18P3S, charge -4, mass 885.626; SMILES CC(C)(COP(=O)([O-])OP(=O)([O-])OC[C@H]1O[C@@H](n2cnc3c(N)ncnc32)[C@H](O)[C@@H]1OP(=O)([O-])[O-])[C@@H](O)C(=O)NCCC(=O)NCCSC(=O)C1=CC=C[C@H](O)C1; InChIKey MXXWEHYJIDLTAU-IPWBBTITSA-J

MetaCyc CPD-22106

Formed in:
- Acceptor + (5S)-5-hydroxycyclohex-1-ene-1-carbonyl-CoA <=> Donor-H2 + (5R)-5-hydroxycyclohexa-1,3-diene-1-carbonyl-CoA (rxn57532)
- (4R,5R)-4,5-dihydroxycyclohex-2-ene-1-carbonyl-CoA => H2O + (5R)-5-hydroxycyclohexa-1,3-diene-1-carbonyl-CoA (rxn60345)